Caption: Rescue of the aged fibroblast to myofibroblast differentiation by amplification of TGF-β signaling via the Tak1/AMPK/p38MAPK pathway. Stimulation of cardiac fibroblasts derived from young animals (Young) with TGF-β1 resulted in phosphorylation of Smad3 and increased expression of β-SMA(left panel). Cardiac fibroblasts derived from 30-month-old animals (Aged) demonstrated reduced expression of both TβRI and TβRII, which resulted in decreased signal transduction and diminished α-SMA expression (middle panel). AICAR/TGF-β1 synergistically activated Tak1, AMPK, and p38MAPK, resulting in up-regulation of α-SMA expression (right panel). Large and small font sizes indicate, respectively, up-regulation or reduction of expression. (reprinted with permission from Am J Pathol 179:179-1806, 2011)
Paper: Origin of Developmental Precursors Dictates the Pathophysiologic Role of Cardiac Fibroblasts. Jeffrey R. Crawford, et al. J Cardiovasc Transl Res. ;5(6):749-759. PMC3518725, F9
Pathway figure: Rescue of the aged fibroblast to myofibroblast differentiation by amplification of TGFB signaling via the Tak1/AMPK/p38MAPK pathway
